# rno-miR-450a-5p

Organism: Rattus norvegicus
Source: miRTarBase
Content: experimentally tested microRNA to target interactions; genes are those of the organism named

Repressed targets with strong evidence (2):
- Ccn5 (cellular communication network factor 5): Luciferase reporter assay, qRT-PCR, Western blot; PMID 28167681
- Hnrnpk (heterogeneous nuclear ribonucleoprotein K): Western blot; PMID 18230805
